MNXR150253: acyl-phosphate:D-fructose phosphotransferase

Reaction: beta-D-fructose 1-phosphate (MNXM1104787) + Carboxylic acid (MNXM739620) = D-fructose (MNXM1363862) + an acyl phosphate (MNXM1999)
Not balanced or not checked.
Compounds:
- beta-D-fructose 1-phosphate (MNXM1104787; chebi:138881), C6H11O9P, charge -2, SMILES O=P([O-])([O-])OC[C@@]1(O)O[C@H](CO)[C@@H](O)[C@@H]1O
- Carboxylic acid (MNXM739620; seedM:cpd00049), CHO2*, charge 0, SMILES [*]C(=O)O[H]
- D-fructose (MNXM1363862; chebi:37721), C6H12O6, charge 0, SMILES OC[C@H]1OC(O)(CO)[C@@H](O)[C@@H]1O
- an acyl phosphate (MNXM1999; chebi:59918), CO5P*, charge -2, SMILES [*]C(=O)OP(=O)([O-])[O-]
EC numbers: 2.7.1.61 (acyl-phosphate--hexose phosphotransferase)

The same reaction in each source database:
- ModelSEED rxn11916 (acyl-phosphate:D-fructose phosphotransferase; R08407): D-Fructose + Acyl phosphate = Carboxylic acid + H+ + D-fructose-1-phosphate
